Integrin function is regulated by conformational activation and vesicular traffic and is crucially involved in mechanosensing and TKR signaling
The roles of integrins in cancer. Donatella Valdembri, et al. Fac Rev. 2021;10:45. PMC8170687, F1

Integrin αβ heterodimers shift between a low-affinity bent-closed (inactive) conformation and a high-affinity extended-open (active) conformation. Many interactors (collectively identified as “the adhesome”) bind the cytoplasmic portion of conformationally active integrins; among them, talin (T) and kindlin (K) are the only two β subunit adaptor proteins found to be indispensable for integrin activation (upper right panel). Integrins sense the biophysical properties of the surrounding microenvironment. Stiff substrates promote an increased force transmission and YAP/TAZ translocation to the nucleus, whose target genes promote cancer progression. In blood vessels, low hemodynamic forces promote the binding of circulating tumor cells to fibronectin (FN) secreted by vascular endothelial cells; in this process, αvβ3 integrin/CD44 first and α5β1 integrin later promote cancer cell arrest. Stiff extracellular matrix (ECM) sustains PI3K and FAK signaling (upper left panel). Integrins are constitutively endocytosed and recycled back to the cell surface in a short loop (RAB4-dependent) or long loop (TGN and RAB11-dependent) or sorted for degradation in lysosomes (Ly). The escape of integrins from the degradative pathway sustains their signaling from endosomes (EE) and promotes their recycling to the surface (lower left panel). Mutual regulation between integrin and growth factor TKR signaling and traffic is crucial for cancer development and metastatic dissemination (lower right panel). TKR, tyrosine kinase receptor; PGC, post-Golgi carrier.

Candidate Homo sapiens genes, from OCR of the figure and alias matching: GGA2, RAB13, CD44
